Curated chemical-gene interactions, Comparative Toxicogenomics Database
Organism: organism not stated

Interactions in context:
- the compound binds to and results in decreased activity of F2R protein (PMID 19814731)

Compound: vorapaxar (MeSH C530299)
